MNXR204368: reaction in the MetaNetX namespace

Reaction: (S)-carnitine (MNXM1105736) + (3R)-3-hydroxybutanoyl-CoA (MNXM1364140) = O-3-hydroxybutanoyl-(R)-carnitine (MNXM117467) + CoA (MNXM727276)
Mass and charge balanced.
Compounds:
- (S)-carnitine (MNXM1105736; chebi:11060), C7H15NO3, charge 0, SMILES C[N+](C)(C)C[C@@H](O)CC(=O)[O-]
- (3R)-3-hydroxybutanoyl-CoA (MNXM1364140; chebi:57315), C25H38N7O18P3S, charge -4, SMILES C[C@@H](O)CC(=O)SCCNC(=O)CCNC(=O)[C@H](O)C(C)(C)COP(=O)([O-])OP(=O)([O-])OC[C@H]1O[C@@H](N2C=NC3=C2N=CN=C3N)[C@H](O)[C@@H]1OP(=O)([O-])[O-]
- O-3-hydroxybutanoyl-(R)-carnitine (MNXM117467; chebi:84842), C11H21NO5, charge 0, SMILES CC(O)CC(=O)O[C@H](CC(=O)[O-])C[N+](C)(C)C
- CoA (MNXM727276; chebi:57287), C21H32N7O16P3S, charge -4, SMILES CC(C)(COP(=O)([O-])OP(=O)([O-])OC[C@H]1O[C@@H](N2C=NC3=C2N=CN=C3N)[C@H](O)[C@@H]1OP(=O)([O-])[O-])[C@@H](O)C(=O)NCCC(=O)NCCS

The same reaction in each source database:
- VMH C4OHc: L-Carnitine + (R)-3-hydroxybutanoyl-CoA(4-) => Coenzyme A + 3-hydroxy butyryl carnitine
